RELA
Organism: Homo sapiens
Identifier: Q04206
Protein name: Transcription factor p65

Regulation collected from pathway and interaction resources:
- IKBKB (Inhibitor of nuclear factor kappa-B kinase subunit beta) activates RELA [BEL-Large-Corpus, BioGRID, HINT, HPRD, IntAct, Lit-BM-17, NetPath, PhosphoPoint, PhosphoSite, REACH, RLIMS-P, SIGNOR, SPIKE, Sparser, Wang, dbPTM, iPTMnet, phosphoELM; PMID 16046471, 12842894, 15489227, 17962807, 18519641, 35271311, 10521409, 25241761, 12767944, 15128824, 15485852, 15849198, 15858576, 15980040, 22689577, 14636585, 11259436, 11359840, 14560022, 14963024, 15192014, 15210811, 15280197, 15465828, 15557193, 15611068, 15611276, 15994321, 16105840, 16148147, 16407239, 16840782, 17012367, 17108032, 17178723, 17362989, 17548605, 17785205, 17982102, 18922932, 19197368, 19377466, 19393267, 20188669, 20224721, 20507904, 20696864, 20872791, 21242976, 21492457, 21674474, 21765477, 22039465, 22081069, 22205033, 22234699, 23536830, 24336331, 24442433, 25136068, 26082493, 26170389, 26307684, 26587973, 26603838, 26693062, 26826124, 27244888, 27315556, 28122346, 28381553, 28416608, 29363544, 31980577, 32123095, 33459422, 33579825, 33789981, 33883226, 33914760, 33971703, 34082140, 34219129, 34380537, 34556881, 34619149, 34737366, 15212693, 16135789, 17070014, 17543500, 18544167, 18701687, 19110719, 19609947, 20051109, 20410276, 21459462, 21674813, 21798539, 22212641, 22449071, 22753932, 23293603, 23704945, 25980739, 26267322, 26569329, 27329558, 27461979, 27554194, 27626700, 28737909, 29383092, 29748881, 31598684, 32765513, 33907834]
- NFKBIA (NF-kappa-B inhibitor alpha) activates or inhibits RELA [BioGRID, CancerCellMap, Cui2007, DIP, HINT, HPRD, InnateDB, IntAct, Lit-BM-17, MPPI, Macrophage, NetPath, REACH, RLIMS-P, SIGNOR, SPIKE, Wang; PMID 10066434, 10085161, 11231305, 27923823, 30213788, 7628694, 7878004, 8978697, 9057089, 10581242, 11571291, 11801607, 14685242, 14743216, 9426183, 9573251, 9738011, 17003112, 17301240, 10498867, 11533489, 12419806, 12820969, 12927781, 14690596, 15024091, 15125834, 15226358, 15671248, 15722553, 15799966, 15845455, 16094386, 16209943, 16226509, 16280327, 16683270, 16951195, 17612295, 18045535, 18276832, 19020113, 21217772, 21399639, 22081069, 23563313, 23850221, 24457201, 24634218, 25609694, 26496610, 29734393, 33961781, 35271311, 8887627, 8887633, 9135156, 9405619, 9694722, 9751059, 9865693, 15657065, 8139561, 8246997, 9566883, 10329681, 1340770, 21719482, 9990853, 21988832, 11020244, 11287411, 11313474, 16105840, 19219072, 20065107, 20797629, 20980497, 22022389, 24248593, 25520503, 25759022, 26186194, 26463447, 26476452, 7739549, 8657102, 9572494, 15145317, 15214841, 15371334, 16846590, 16970925, 17561400, 10391945, 10969074, 14636585, 23118497, 25821841, 28367075, 17145710]
- NFKB1 (Nuclear factor NF-kappa-B p105 subunit) activates RELA [BioGRID, CancerCellMap, HINT, HPRD, InnateDB, IntAct, KEGG, Lit-BM-17, Macrophage, NetPath, REACH, SIGNOR, SPIKE, Wang; PMID 2050119, 21544861, 22261743, 25590437, 34100597, 8798655, 14743216, 9450761, 9824778, 10498867, 11880271, 12414801, 14645533, 15660126, 15799966, 16204234, 17982102, 19683540, 20547752, 21270162, 21483817, 29084252, 35271311, 8246997, 9556555, 9722548, 9865693, 11970949, 15657065, 17962807, 8428580, 10799898, 11571291, 12947093, 15818410, 16209943, 17855547, 18321863, 21763497, 21988832, 22808155, 11976329, 14690596, 16105840, 16740634, 20154269, 20237821, 22139845, 23687337, 24175631, 24634218, 25355951, 25609649, 8255759, 15145317, 15214841, 15218526, 15371334, 16285893, 16493424, 16793322, 16846590, 16970925, 17072322, 17072323, 17072327, 17561400, 7479976, 7628694, 8657102, 9437432, 18215660, 20110362, 9426183, 19596989, 24243820, 17145710]
- TNF (Tumor necrosis factor) activates RELA [ACSN, HINT, REACH, RLIMS-P, Sparser, Wang; PMID 19411070, 16199883, 21245135, 21602809, 10209157, 10722927, 10924851, 10938077, 12368228, 12881425, 15192014, 15833743, 15841081, 17184772, 18191107, 18258304, 19073147, 19351843, 19429264, 19596989, 19734226, 19789307, 20195534, 20507904, 20691659, 20716363, 21334436, 21572963, 21593200, 21904602, 22384180, 23029496, 24141032, 24166907, 24345501, 24957606, 25118327, 25239871, 26030407, 26179215, 26310932, 26339717, 26569329, 26999213, 27271011, 27329558, 28089769, 28187781, 28317833, 28373828, 28423685, 28710382, 29088783, 29207489, 29441018, 29708974, 30177620, 30992075, 33478014, 33576459, 34082140]
- CHUK (Inhibitor of nuclear factor kappa-B kinase subunit alpha) activates RELA [CancerCellMap, HINT, HPRD, HPRD-phos, InnateDB, IntAct, Macrophage, NCI-PID, NetPath, PhosphoPoint, PhosphoSite, REACH, RLIMS-P, SIGNOR, SPIKE, Sparser, Wang, iPTMnet, phosphoELM; PMID 12842894, 12665576, 15489227, 16382138, 18519641, 21903422, 35271311, 8246997, 16046471, 10521409, 12767944, 15128824, 15485852, 15849198, 15858576, 15980040, 15494311, 16846590, 14636585, 11983155, 15611276, 16135789, 16691505, 16888388, 18027203, 19110719, 19303015, 19609947, 20051109, 20363318, 20863851, 21569639, 22110409, 22155370, 22449071, 23343355, 23894194, 25341660, 26999213, 30553438, 30872589, 32958760, 34223559, 17145710]
- RPS6KA5 (Ribosomal protein S6 kinase alpha-5) activates RELA [HPRD, Lit-BM-17, Macrophage, NetPath, PhosphoPoint, PhosphoSite, REACH, RLIMS-P, Reactome, SIGNOR, SPIKE, Sparser, Wang, dbPTM, iPTMnet, phosphoELM; PMID 12628924, 11931769, 25241761, 17255956, 12464174, 17317104, 18191107, 19197368, 19371952, 19789307, 19910110, 20204068, 20370564, 21786215, 21791059, 22187158, 22216091, 22312446, 23485395, 23536830, 23862017, 24705157, 25893721, 25980739, 26305102, 26572787, 27009097, 27768872, 28194826, 28884042, 29991775, 30240634, 30240635, 32053878, 17145710]
- CREBBP (Histone lysine acetyltransferase CREBBP) activates RELA [BioGRID, CancerCellMap, Cui2007, HINT, HPRD, HPRD-phos, InnateDB, IntAct, Lit-BM-17, NetPath, REACH, SIGNOR, SPIKE, Wang; PMID 10542243, 15806143, 17362989, 19158360, 12881425, 10235267, 10454579, 11931769, 12163591, 12789342, 14597638, 16007092, 16291753, 21483817, 9096323, 9548485, 9659924, 9806899, 12456660, 15171256, 19608861, 17138826, 17296604, 15140884, 17434128, 18241676, 25314079, 25733689, 15334063, 20816209, 34168400, 16382138, 16713569]
- EP300 (Histone acetyltransferase p300) activates RELA [BioGRID, HINT, HPRD, HPRD-phos, InnateDB, IntAct, Macrophage, NetPath, REACH, SIGNOR, SPIKE, Wang, dbPTM, iPTMnet; PMID 11567019, 25400040, 10235267, 11585920, 12419806, 12960163, 15616592, 16135789, 16291753, 21483817, 9096323, 12456660, 15171256, 19608861, 11533489, 16382138, 16846590, 17617622, 20333651, 20816209, 15152190, 16713569]
- RPS6KA3 (Ribosomal protein S6 kinase alpha-3) acts on RELA [PhosphoSite, iPTMnet; PMID 11027313, 11931769, 12230568, 12628924, 15516339, 17959673, 17991436, 18178962, 18362169, 19911008, 19933278, 20504937, 20639196, 21354254, 23100252, 28698206, 30765860, 31574956, 33594320, 34465889, 34674717, 9660950]
- IKBKE (Inhibitor of nuclear factor kappa-B kinase subunit epsilon) activates (majority of sources) or inhibits RELA [BEL-Large-Corpus, HINT, HPRD, InnateDB, Macrophage, PhosphoPoint, PhosphoSite, REACH, RLIMS-P, SIGNOR, SPIKE, Sparser, Wang, dbPTM, iPTMnet, phosphoELM; PMID 15489227, 17003035, 10521409, 12767944, 12842894, 15128824, 15485852, 15849198, 15212693, 16407239, 17561400, 26025205, 28317833, 29563809, 30223576, 30791439, 20188669, 16046471]
- GSK3B (Glycogen synthase kinase-3 beta) activates RELA [PhosphoPoint, PhosphoSite, REACH, RLIMS-P, SIGNOR, Sparser, iPTMnet, phosphoELM; PMID 15280197, 15465828, 16148458, 16407239, 17183360, 18201972, 19345186, 19997086, 20537194, 21170083, 21194439, 21660967, 22761446, 25629551, 30980866, 33459422]
- TBK1 (Serine/threonine-protein kinase TBK1) activates RELA [CancerCellMap, HINT, HPRD, InnateDB, PhosphoPoint, PhosphoSite, REACH, RLIMS-P, SIGNOR, SPIKE, Sparser, Wang, iPTMnet, phosphoELM; PMID 14560022, 15489227, 10521409, 12767944, 12842894, 15128824, 15485852, 15849198, 17562815, 19958770, 21593200, 28423339, 30791439]
- IL1B (Interleukin-1 beta) activates RELA [REACH, Sparser, Wang; PMID 17255956, 19197368, 22240205, 23666959, 24009751, 24166907, 25306394, 25606026, 26870992, 26999213, 28317833]
- PRKCZ (Protein kinase C zeta type) activates RELA [CancerCellMap, HINT, HPRD, HPRD-phos, InnateDB, PhosphoPoint, PhosphoSite, SIGNOR, SPIKE, Wang, iPTMnet, phosphoELM; PMID 12881425, 11684013, 21131967, 15210811, 21515635, 27466442, 33864076, 34230209, 17183360, 16189514]
- HDAC1 (Histone deacetylase 1) inhibits RELA [BioGRID, HINT, HPRD, IntAct, NetPath, SIGNOR, SPIKE, Wang; PMID 16483679, 21983014, 30670829, 11564889, 11931769, 16291753, 16325585, 17183360, 16713569]
- PRKACA (cAMP-dependent protein kinase catalytic subunit alpha) activates RELA [CancerCellMap, HINT, HPRD, HPRD-phos, PhosphoPoint, PhosphoSite, REACH, Reactome, SIGNOR, SPIKE, Wang, iPTMnet, phosphoELM; PMID 9150141, 12628924, 18178962, 20133937, 9660950, 11931769, 15833743, 16135789, 28934360]
- CHEK1 (Serine/threonine-protein kinase Chk1) acts on RELA [HPRD, PhosphoPoint, PhosphoSite, REACH, RLIMS-P, Sparser, dbPTM; PMID 15775976, 16424027, 21737676, 15970704, 21062982, 21872579, 26853469, 27153093]
- MAP3K8 (Mitogen-activated protein kinase kinase kinase 8) acts on RELA [CancerCellMap, HINT, HPRD, NetPath, PhosphoPoint, REACH, SPIKE, Wang; PMID 14743216, 9950430, 25852190, 29084252, 15833743, 18439422, 32961746, 17145710]
- MAPK14 (Mitogen-activated protein kinase 14) activates RELA [BEL-Large-Corpus, PhosphoSite, Wang, phosphoELM; PMID 10521409, 12767944, 12842894, 15128824, 15485852, 15489227, 15849198, 15212693]
- RAF1 (RAF proto-oncogene serine/threonine-protein kinase) activates RELA [KEGG, REACH, Sparser; PMID 19521399, 20672047, 21165339, 27554335, 30761125, 31708924]
- RPS6KA4 (Ribosomal protein S6 kinase alpha-4) activates RELA [HPRD, PhosphoSite, REACH, SIGNOR, SPIKE, dbPTM, iPTMnet, phosphoELM; PMID 17183360, 28194826, 29686669, 32053878, 19933278, 12628924]
- STAT3 (Signal transducer and activator of transcription 3) activates RELA [BioGRID, HINT, HPRD, REACH, SPIKE; PMID 23335796, 12057007, 19345327, 29434604, 18448488, 16713569]
- CCL5 (C-C motif chemokine 5) acts on RELA [HINT, REACH, Sparser; PMID 12820969, 16931600, 22030901, 19073147, 34514075]
- ESR1 (Estrogen receptor) acts on RELA [BioGRID, HINT, HPRD, IntAct, REACH; PMID 16497877, 17932106, 19350539, 7651415, 34082140]
- NR3C1 (Glucocorticoid receptor) inhibits RELA [BioGRID, HINT, HPRD, InnateDB, SPIKE, Wang; PMID 10995388, 7659084, 8290595, 23871663, 16713569]
- RPS6KA1 (Ribosomal protein S6 kinase alpha-1) acts on RELA [PhosphoSite, REACH, Sparser, iPTMnet; PMID 23293603, 23862017, 26999213, 33147210, 34861246]
- ATM (Serine-protein kinase ATM) inhibits RELA [REACH, RLIMS-P, SIGNOR, Sparser, iPTMnet; PMID 22715377, 24957606, 25520509, 25681669]
- CDK6 (Cyclin-dependent kinase 6) acts on RELA [REACH, RLIMS-P, Sparser, iPTMnet; PMID 23300567, 25510503, 29101163, 33375283]
- CSNK2A1 (Casein kinase II subunit alpha) activates RELA [CancerCellMap, HINT, HPRD, IntAct, PhosphoPoint, PhosphoSite, SIGNOR, SPIKE, Sparser, Wang, iPTMnet, phosphoELM; PMID 10938077, 35271311, 15016307, 27630163]
- SIRT1 (NAD-dependent protein deacetylase sirtuin-1) inhibits RELA [HINT, HPRD, InnateDB, IntAct, SIGNOR, SPIKE; PMID 15152190, 21081649, 25217963, 19408108]
- TGM2 (Protein-glutamine gamma-glutamyltransferase 2) acts on RELA [HPRD, REACH; PMID 16951195, 22130737, 28840829, 29072680]
- BRCA1 (Breast cancer type 1 susceptibility protein) acts on RELA [HPRD, SPIKE, Sparser; PMID 12700228, 29695914, 16713569]
- BTK (Tyrosine-protein kinase BTK) acts on RELA [HPRD, PhosphoPoint, REACH, Sparser; PMID 15849198, 22253930, 22449071]
- CAMK4 (Calcium/calmodulin-dependent protein kinase type IV) acts on RELA [HPRD, PhosphoPoint, PhosphoSite, REACH, SPIKE, iPTMnet, phosphoELM; PMID 11274168, 12767944, 16189514]
- CXCR4 (C-X-C chemokine receptor type 4) acts on RELA [HINT, REACH; PMID 18502034, 21383699, 19308676]
- HDAC3 (Histone deacetylase 3) inhibits RELA [HPRD, SPIKE, Wang; PMID 11533489, 12419806, 16189514]
- IKBKG (NF-kappa-B essential modulator) activates RELA [HINT, SIGNOR, Wang, iPTMnet; PMID 18519641, 35271311, 15489227]
- IL12B (Interleukin-12 subunit beta) activates RELA [HINT, Wang; PMID 12820969, 19122653, 20876114]
- MAP3K14 (Mitogen-activated protein kinase kinase kinase 14) activates RELA [REACH, SPIKE; PMID 23343355, 26065007, 18439422]
- MAPK1 (Mitogen-activated protein kinase 1) activates RELA [NCI-PID, PhosphoSite, Wang, iPTMnet, phosphoELM; PMID 15073167, 16691505, 16888388]
- MEN1 (Menin) inhibits RELA [DIP, HPRD, IntAct, SIGNOR, SPIKE, Wang; PMID 11526476, 14508515, 16713569]
- PPP2CA (Serine/threonine-protein phosphatase 2A catalytic subunit alpha isoform) inhibits RELA [CancerCellMap, DEPOD, HPRD, Lit-BM-17, SIGNOR; PMID 11591705, 12842894, 17188031]
- PPP4C (Serine/threonine-protein phosphatase 4 catalytic subunit) activates RELA [DEPOD, HPRD, SIGNOR, SPIKE; PMID 15073167, 9837938, 16189514]
- TLE5 (TLE family member 5) inhibits RELA [HINT, HPRD, Lit-BM-17, SPIKE, Wang; PMID 10660609, 15489227, 16713569]
- BTRC (F-box/WD repeat-containing protein 1A) activates RELA [HPRD, NCI-PID, SPIKE, Wang; PMID 9990853, 16189514]
- E2F1 (Transcription factor E2F1) activates RELA [InnateDB, SPIKE; PMID 21625432, 19276347]
- GSK3A (Glycogen synthase kinase-3 alpha) activates RELA [REACH, SIGNOR; PMID 22761446, 29434603]
- IL23A (Interleukin-23 subunit alpha) activates RELA [HINT, Wang; PMID 19122653, 20876114]
- KAT2B (Histone acetyltransferase KAT2B) acts on RELA [HPRD, HPRD-phos, SPIKE, dbPTM, iPTMnet; PMID 12419806, 11931769]
- MAP3K7 (Mitogen-activated protein kinase kinase kinase 7) acts on RELA [HPRD, PhosphoPoint, REACH; PMID 16498455, 33576459]
- MAPK3 (Mitogen-activated protein kinase 3) activates RELA [NCI-PID, Wang; PMID 16691505, 16888388]
- MDM2 (E3 ubiquitin-protein ligase Mdm2) activates RELA [HINT, Lit-BM-17, Wang; PMID 23839035, 21988832]
- MTDH (Protein LYRIC) acts on RELA [REACH, SPIKE; PMID 24063540, 18316612]
- PIM1 (Serine/threonine-protein kinase pim-1) activates RELA [HPRD, PhosphoSite, REACH, RLIMS-P, SIGNOR, Sparser, iPTMnet, phosphoELM; PMID 19911008, 22216091]
- PPP1R13L (RelA-associated inhibitor) inhibits RELA [CancerCellMap, HINT, HPRD, KEGG, Lit-BM-17, NetPath, Wang; PMID 10336463, 12134007]
- PRKDC (DNA-dependent protein kinase catalytic subunit) acts on RELA [PhosphoPoint, SPIKE; PMID 14743216, 17145710]
- SIRT6 (NAD-dependent protein deacylase sirtuin-6) inhibits RELA [IntAct, SPIKE; PMID 19135889, 19408108]
- SOCS1 (Suppressor of cytokine signaling 1) acts on RELA [ACSN, HINT, HPRD, InnateDB, SPIKE; PMID 14690596, 17183367]
- TAF1 (Transcription initiation factor TFIID subunit 1) acts on RELA [HPRD, PhosphoPoint, SPIKE; PMID 9584164, 16713569]
- TNIP2 (TNFAIP3-interacting protein 2) inhibits RELA [CancerCellMap, HPRD, NetPath, SPIKE, Wang; PMID 14743216, 17145710]
- TP53 (Cellular tumor antigen p53) acts on RELA [InnateDB, Sparser; PMID 15155458, 18477470]
- TSC22D3 (TSC22 domain family protein 3) inhibits RELA [HPRD, SIGNOR; PMID 12393603, 11468175]
- TWIST1 (Twist-related protein 1) inhibits RELA [BioGRID, HPRD, SPIKE; PMID 12553906, 34881782]
- ALK (ALK tyrosine kinase receptor) acts on RELA [PhosphoPoint, SPIKE; PMID 17145710]
- BCL10 (B-cell lymphoma/leukemia 10) activates RELA [InnateDB, Wang; PMID 22579587]
- CASP3 (Caspase-3) inhibits RELA [SPIKE; PMID 9500443]
- CDK9 (Cyclin-dependent kinase 9) acts on RELA [HPRD, PhosphoPoint; PMID 12173051]
- COMMD1+CUL2+ELOB+ELOC+SOCS1 complex inhibits RELA [SPIKE; PMID 17183367]
- CREBBP+EP300 complex activates RELA [SIGNOR; PMID 16382138]
- CSN1S1 (Alpha-S1-casein) activates RELA [SIGNOR, iPTMnet; PMID 21232017]
- CSNK1A1 (Casein kinase I isoform alpha) activates RELA [PhosphoSite, SIGNOR, iPTMnet; PMID 26082493]
- CSNK2A2 (Casein kinase II subunit alpha') activates RELA [CancerCellMap, PhosphoPoint, PhosphoSite, Wang, phosphoELM; PMID 10938077]
- CSNK2B (Casein kinase II subunit beta) activates RELA [CancerCellMap, Wang; PMID 10938077]
- HERC3 (Probable E3 ubiquitin-protein ligase HERC3) inhibits RELA [SIGNOR; PMID 26476452]
- IL10 (Interleukin-10) inhibits RELA [SPIKE; PMID 12773629]
- JAK2 (Tyrosine-protein kinase JAK2) activates RELA [REACH, Wang; PMID 23300960]
- KDM2A (Lysine-specific demethylase 2A) inhibits RELA [SIGNOR; PMID 20080798]
- MAP2K6 (Dual specificity mitogen-activated protein kinase kinase 6) acts on RELA [HPRD, PhosphoPoint; PMID 16498455]
- MIIP (Migration and invasion-inhibitory protein) activates RELA [SIGNOR; PMID 29038521]
- MKRN2 (E3 ubiquitin-protein ligase makorin-2) inhibits RELA [SIGNOR; PMID 28378844]
- MST1R (Macrophage-stimulating protein receptor) acts on RELA [HPRD, PhosphoPoint; PMID 8918464]
- NKRF (NF-kappa-B-repressing factor) inhibits RELA [HPRD, SPIKE; PMID 10562553]
- NSD1 (Histone-lysine N-methyltransferase, H3 lysine-36 specific) activates RELA [SIGNOR; PMID 20080798]
- PAK5 (Serine/threonine-protein kinase PAK 5) activates RELA [SIGNOR; PMID 29041983]
- PDLIM2 (PDZ and LIM domain protein 2) inhibits RELA [SIGNOR; PMID 17468759]
- PIN1 (Peptidyl-prolyl cis-trans isomerase NIMA-interacting 1) acts on RELA [ACSN, HPRD, InnateDB, LMPID; PMID 14690596]
- PPM1A (Protein phosphatase 1A) inhibits RELA [SIGNOR; PMID 23812431]
- PRKCD (Protein kinase C delta type) activates RELA [Sparser, Wang; PMID 28266558]
- PRKD3 (Serine/threonine-protein kinase D3) acts on RELA [RLIMS-P, iPTMnet; PMID 22797919]
- RPGRIP1L (Protein fantom) inhibits RELA [SIGNOR; PMID 20080798]
- STAT1 (Signal transducer and activator of transcription 1-alpha/beta) inhibits RELA [HPRD, InnateDB, SIGNOR; PMID 16481475]
- SYK (Tyrosine-protein kinase SYK) activates RELA [REACH, Wang; PMID 24454822]
- TRAF2 (TNF receptor-associated factor 2) activates RELA [REACH, Wang; PMID 21228323]
- TRIB3 (Tribbles homolog 3) acts on RELA [CancerCellMap, HPRD, NetPath, PhosphoPoint; PMID 12736262]
- Signalling regulators without a cited paper, each inhibits RELA: ANGPT1, DEK, TDP2, TEK [Wang]
- Signalling regulators without a cited paper, each activates RELA: ARHGEF7 [Cui2007, Wang]; C4BPA, CUL1, ERC1, FBXL5, FBXO15, FBXO31, FBXO6, FGFR4, IL12RB1, IL1R1, IL1RAP, IL23R, IRAK1, LCK, LPAR1, LPAR2, LPAR3, LTF, MAP3K1, NGF, NGFR, PIK3CA, PIK3R1, PPA1, PRKCI, RAC1, RAC2, RAC3, RIPK1, RPS6KA2, SKP1, SQSTM1, SRC, TNFRSF1A, TRADD, TRAF1, TRAF6, TXLNG, TYK2, YES1 [Wang]; PRKCA [PhosphoSite, Wang]
- Signalling regulators without a cited paper, each acts on RELA: CSNK1G1 [PhosphoSite, iPTMnet]; PRKCH [iPTMnet]
- NFKB1+RELA complex induces transcription of RELA [ExTRI, KEGG-MEDICUS; PMID 10913132, 10935546, 11507198, 12372417, 15735738, 19324081, 19706766, 20064247, 20137375, 20186924, 20599797, 20617556, 21734074, 22187158, 22580300, 22581859, 23626833, 7636984, 8450395, 9129150, 9440809]
- NFKBIA (NF-kappa-B inhibitor alpha) activates or inhibits RELA [TRRUST; PMID 11278471, 15713458, 17148610, 18606063, 20173029, 9500973]
- SP1 (Transcription factor Sp1) induces transcription of RELA [ExTRI, IntAct, RegNetwork, TRED, TRRUST, DoRothEA confidence A; PMID 11964305, 20538607, 7636984, 8450395, 9151857]
- TP53 (Cellular tumor antigen p53) induces transcription of RELA [ExTRI, RegNetwork, TRED, TRRUST, DoRothEA confidence A; PMID 11964305, 15988033, 21887328, 9890939]
- EGR1 (Early growth response protein 1) represses transcription of RELA [ExTRI, PAZAR, RegNetwork, TFactS, TRED, DoRothEA confidence A; PMID 10671503, 20427719]
- RUNX1 (Runt-related transcription factor 1) induces transcription of RELA [ExTRI, TRRUST, DoRothEA confidence D; PMID 19686049, 22581859]
- TNFAIP3 (Tumor necrosis factor alpha-induced protein 3) represses transcription of RELA [TRRUST; PMID 19124729, 24039598]
- APEX1 (DNA repair nuclease/redox regulator APEX1) induces transcription of RELA [TRRUST; PMID 17045925]
- AR (Androgen receptor) represses transcription of RELA [RegNetwork, TRED, TRRUST, DoRothEA confidence A; PMID 18386814]
- ATF2 (Cyclic AMP-dependent transcription factor ATF-2) induces transcription of RELA [TRRUST, DoRothEA confidence D; PMID 21350211]
- BCL3 (B-cell lymphoma 3 protein) induces transcription of RELA [TRRUST; PMID 7896265]
- E2F1 (Transcription factor E2F1) induces transcription of RELA [DoRothEA-A, ORegAnno, PAZAR, DoRothEA confidence A; PMID 24755270]
- EP300 (Histone acetyltransferase p300) induces transcription of RELA [TRRUST; PMID 21146504]
- ETV3 (ETS translocation variant 3) represses transcription of RELA [TRRUST, DoRothEA confidence D; PMID 18025162]
- FHL2 (Four and a half LIM domains protein 2) induces transcription of RELA [TRRUST; PMID 18752053]
- FOXO1 (Forkhead box protein O1) induces transcription of RELA [TFactS; PMID 15632117]
- GATA3 (Trans-acting T-cell-specific transcription factor GATA-3) induces transcription of RELA [TRRUST, DoRothEA confidence D; PMID 19686049]
- HDAC9 (Histone deacetylase 9) represses transcription of RELA [TRRUST; PMID 15964798]
- HOXA9 (Homeobox protein Hox-A9) represses transcription of RELA [TRRUST, DoRothEA confidence D; PMID 18068911]
- HSF1 (Heat shock factor protein 1) induces transcription of RELA [ARACNe-GTEx, TRRUST, DoRothEA confidence D; PMID 18689673]
- NOTCH1 (Neurogenic locus notch homolog protein 1) induces transcription of RELA [TFactS; PMID 11591772]
- NR1H4 (Bile acid receptor) induces transcription of RELA [TRRUST, DoRothEA confidence D; PMID 21364590]
- NR1I2 (Nuclear receptor subfamily 1 group I member 2) represses transcription of RELA [TRRUST, DoRothEA confidence D; PMID 22248096]
- PARP1 (Poly [ADP-ribose] polymerase 1) regulates transcription of RELA [TRRUST; PMID 16026317]
- PGR (Progesterone receptor) represses transcription of RELA [TRRUST, DoRothEA confidence D; PMID 8626413]
- RBPJ (Recombining binding protein suppressor of hairless) induces transcription of RELA [TFactS; PMID 11591772]
- SP3 (Transcription factor Sp3) induces transcription of RELA [TRRUST, DoRothEA confidence D; PMID 20538607]
- SP4 (Transcription factor Sp4) induces transcription of RELA [TRRUST, DoRothEA confidence D; PMID 20538607]
- TRIM22 (E3 ubiquitin-protein ligase TRIM22) induces transcription of RELA [TRRUST; PMID 21651891]
- USF1 (Upstream stimulatory factor 1) induces transcription of RELA [TRRUST, DoRothEA confidence D; PMID 19686049]
- hsa-miR-7-5p targets the mRNA of RELA [miRTarBase; PMID 25232110, 25814668, 26261179, 35510522]
- hsa-miR-124-3p targets the mRNA of RELA [miRTarBase; PMID 15685193]
- hsa-miR-373* targets the mRNA of RELA [ncRDeathDB; PMID 25591738]
- hsa-miR-373-3p targets the mRNA of RELA [ncRDeathDB; PMID 25591738]
- Small molecules without a cited paper, each acts on RELA: 123631, 5743 [CancerDrugsDB]
- Phosphorylation at Ser42 by IKBKB [PhosphoSite]; PRKACA [PhosphoSite]
- Phosphorylation at Ser45 by IKBKB [PhosphoSite]; PRKACA [PhosphoSite]
- Acetylation at Lys122 by EP300 [HPRD, dbPTM; PMID 12419806]; KAT2B [HPRD, dbPTM; PMID 12419806]
- Acetylation at Lys123 by EP300 [HPRD, dbPTM; PMID 12419806]; KAT2B [HPRD, dbPTM; PMID 12419806]
- Phosphorylation at Ser131 by IKBKB [PhosphoSite]
- Acetylation at Lys218 by EP300 [HPRD; PMID 12456660, 15171256]; CREBBP [HPRD; PMID 12456660, 15171256]
- Demethylation at Lys218 by KDM2A [SIGNOR; PMID 20080798]
- Methylation at Lys218 by NSD1 [SIGNOR; PMID 20080798]
- Acetylation at Lys221 by EP300 [HPRD; PMID 12456660, 15171256]; CREBBP [HPRD; PMID 12456660, 15171256]
- Demethylation at Lys221 by RPGRIP1L [SIGNOR; PMID 20080798]
- Methylation at Lys221 by NSD1 [SIGNOR; PMID 20080798]
- Phosphorylation at Thr254 by GSK3B [SIGNOR; PMID 22761446]; GSK3A [SIGNOR; PMID 22761446]
- Phosphorylation at Ser261 by IKBKB [PhosphoSite]
- Dephosphorylation at Ser276 by PPM1A [SIGNOR; PMID 23812431]
- Phosphorylation at Ser276 by RPS6KA5 [HPRD, KEA, PhosphoSite, REACH, RLIMS-P, Reactome, SIGNOR, Sparser, dbPTM, phosphoELM; PMID 11931769, 12628924, 12464174, 17317104, 18191107, 19197368, 19371952, 19789307, 19910110, 20204068, 20370564, 21786215, 21791059, 22187158, 22216091, 22312446, 23485395, 23536830, 23862017, 24705157, 25893721, 25980739, 26305102, 26572787, 27009097, 27768872, 28194826, 28884042, 29991775, 30240634, 30240635, 32053878]; PRKACA [HPRD, KEA, PhosphoSite, REACH, Reactome, SIGNOR, phosphoELM; PMID 9150141, 9660950, 11931769, 12628924, 15833743, 16135789, 28934360]; RPS6KA4 [HPRD, PhosphoSite, REACH, SIGNOR, dbPTM, phosphoELM; PMID 17183360, 28194826, 29686669, 32053878, 12628924]; PIM1 [HPRD, PhosphoSite, REACH, RLIMS-P, SIGNOR, Sparser, phosphoELM; PMID 19911008, 22216091]; RPS6KA1 [PhosphoSite, REACH, Sparser; PMID 23862017]; RPS6KA3 [PhosphoSite]
- Acetylation at Lys310 by EP300 [HPRD, SIGNOR; PMID 12456660, 15171256, 19608861, 15152190]; CREBBP [HPRD; PMID 12456660, 15171256, 19608861]
- Deacetylation at Lys310 by SIRT1 [SIGNOR; PMID 15152190]
- Phosphorylation at Ser311 by PRKCZ [HPRD, KEA, PhosphoSite, SIGNOR, phosphoELM; PMID 12881425, 15210811, 17183360]; IKBKB [PhosphoSite]
- Phosphorylation at Ser316 by CSNK1A1 [PhosphoSite, SIGNOR; PMID 26082493]
- Dephosphorylation at Thr435 by PPP4C [DEPOD, SIGNOR; PMID 15073167]
- Phosphorylation at Thr435 by MAPK1 [KEA, PhosphoSite, phosphoELM; PMID 15073167]; PPP4C [SIGNOR; PMID 15073167]
- Phosphorylation at Ser468 by GSK3B [KEA, PhosphoSite, REACH, RLIMS-P, SIGNOR, Sparser, phosphoELM; PMID 15280197, 15465828, 16407239, 17183360, 18201972, 19345186, 19997086, 20537194, 21170083, 21194439, 21660967, 25629551, 30980866, 33459422]; IKBKB [PhosphoSite, REACH, RLIMS-P, SIGNOR, Sparser, dbPTM, phosphoELM; PMID 15489227, 16046471, 23704945, 28317833, 29563809, 30223576, 30791439, 31598684, 16407239]; IKBKE [PhosphoSite, REACH, RLIMS-P, SIGNOR, Sparser, dbPTM, phosphoELM; PMID 15489227, 16046471, 23704945, 28317833, 29563809, 30223576, 30791439, 31598684, 16407239]
- Phosphorylation at Thr505 by CHEK1 [PhosphoSite, REACH, RLIMS-P, Sparser, dbPTM; PMID 15775976, 15970704, 21062982, 21872579, 26853469, 27153093]
- Phosphorylation at Ser529 by CSNK2A1 [KEA, PhosphoSite, SIGNOR, Sparser, phosphoELM; PMID 10938077, 27630163]; CSN1S1 [SIGNOR; PMID 21232017]; CSNK2A2 [KEA, PhosphoSite, phosphoELM; PMID 10938077]
- Dephosphorylation at Ser536 by PPM1A [SIGNOR; PMID 23812431]; PPP2CA [DEPOD; PMID 17188031]
- Phosphorylation at Ser536 by IKBKB [BEL-Large-Corpus, HPRD, KEA, PhosphoSite, REACH, RLIMS-P, SIGNOR, Sparser, dbPTM, phosphoELM; PMID 10521409, 12767944, 12842894, 15128824, 15485852, 15489227, 15849198, 15212693, 16135789, 17070014, 17543500, 18544167, 18701687, 19110719, 19609947, 20051109, 20410276, 21459462, 21674813, 21798539, 22212641, 22449071, 22753932, 23293603, 23704945, 25980739, 26267322, 26569329, 27329558, 27461979, 27554194, 27626700, 28737909, 29383092, 29748881, 31598684, 32765513, 33907834]; CHUK [HPRD, KEA, NCI-PID, PhosphoSite, REACH, RLIMS-P, SIGNOR, Sparser, phosphoELM; PMID 12842894, 10521409, 12767944, 15128824, 15485852, 15489227, 15849198, 11983155, 15611276, 16135789, 16382138, 16691505, 16888388, 18027203, 19110719, 19303015, 19609947, 20051109, 20363318, 20863851, 21569639, 22110409, 22155370, 22449071, 23343355, 23894194, 25341660, 26999213, 30553438, 30872589, 32958760, 34223559]; TBK1 [HPRD, KEA, PhosphoSite, REACH, RLIMS-P, SIGNOR, Sparser, phosphoELM; PMID 10521409, 12767944, 12842894, 15128824, 15485852, 15489227, 15849198, 17562815, 19958770, 21593200, 28423339, 30791439]; IKBKE [BEL-Large-Corpus, HPRD, KEA, PhosphoSite, REACH, RLIMS-P, SIGNOR, Sparser, phosphoELM; PMID 10521409, 12767944, 12842894, 15128824, 15485852, 15489227, 15849198, 15212693, 16407239, 17561400, 30791439]; MAPK14 [BEL-Large-Corpus, KEA; PMID 10521409, 12767944, 12842894, 15128824, 15485852, 15489227, 15849198, 15212693]; IKBKG [SIGNOR; PMID 15489227]; CAMK4 [HPRD, PhosphoSite, phosphoELM]; CSNK1G1 [PhosphoSite]; PRKCA [PhosphoSite]
- Phosphorylation at Ser543 by CSNK2A1 [HPRD, KEA, SIGNOR; PMID 10938077]
- Binding partners, no direction known: AATF [HPRD, SPIKE; PMID 17157788, 17145710]; ACTL6A [CancerCellMap, HPRD; PMID 14743216]; ACTN4 [NetPath, SPIKE; PMID 18215660]; AHR [BioGRID, HPRD; PMID 11114727, 12181450]; AKAP8 [HPRD, NetPath, SPIKE, Wang; PMID 14743216]; APBA2 [HPRD, Lit-BM-17; PMID 10777610]; ATF2 [InnateDB, Macrophage; PMID 7692236, 17012236]; ATF3 [IntAct, SPIKE; PMID 16291753, 17145710]; BRD4 [HINT, InnateDB, IntAct, Lit-BM-17; PMID 19103749, 22645123, 23686307, 24761865]; CALM1 [HPRD, InnateDB; PMID 12556500]; CALM3 [InnateDB, SPIKE; PMID 12556500, 14743216]; CARM1 [BioGRID, HINT, HPRD; PMID 16497732, 15616592, 21483817]; CEBPB [BioGRID, HINT, HPRD; PMID 12707271, 9570146, 30884312]; COMMD1 [BioGRID, CancerCellMap, HINT, HPRD, InnateDB, IntAct, NetPath, SPIKE; PMID 20048074, 14685242, 15799966, 17183367]; CTNNB1 [HINT, InnateDB; PMID 22328140, 23273993, 24072822, 23785285]; DHX9 [HPRD, IntAct, Lit-BM-17, SPIKE; PMID 15355351, 14743216, 17145710]; DNAJA3 [InnateDB, SPIKE; PMID 15601829, 14743216, 17145710]; ETHE1 [BioGRID, HPRD, SPIKE; PMID 17353187, 12398897, 16189514]; FAF1 [BioGRID, CancerCellMap, HPRD, NetPath, SPIKE, Wang; PMID 14600157, 10848577]; FUS [HPRD, SPIKE; PMID 11278855, 16713569]; G3BP2 [CancerCellMap, NetPath; PMID 10969074]; GTF2B [BioGRID, DOMINO, HINT, HPRD, SPIKE; PMID 15013781, 7706261]; HDAC2 [BioGRID, CancerCellMap, HPRD, Lit-BM-17, NetPath, Wang; PMID 11395507, 11564889, 12138131, 12419806, 17827154, 20065107, 20388487, 25241761]; HMGA2 [HPRD, InnateDB; PMID 12693954]; HMGB1 [BioGRID, HPRD, SPIKE; PMID 12665595, 16189514]; HSPA1A [InnateDB, SPIKE; PMID 9250404, 14743216, 17145710]; HSPA1L [Lit-BM-17, SPIKE; PMID 14743216, 25241761, 17145710]; ING4 [HINT, HPRD, Lit-BM-17, SPIKE; PMID 15029197, 18779315, 23624912, 31754246, 16189514]; IQGAP2 [CancerCellMap, NetPath, SPIKE, Wang; PMID 14743216, 17145710]; IRAK1BP1 [HPRD, NetPath; PMID 15485901]
- Binding partners, no direction known: IRF1 [HPRD, InnateDB; PMID 8746784, 18216101, 24396068]; IRF2 [HPRD, SPIKE; PMID 8550813, 16189514]; IRF5 [HINT, IntAct; PMID 20237317, 25159141]; KAT2A [HINT, SPIKE; PMID 19339690]; KAT5 [InnateDB, Lit-BM-17; PMID 22249179]; KEAP1 [HINT, InnateDB, Lit-BM-17; PMID 21262351, 21988832]; KPNA2 [BioGRID, HINT, HPRD, Lit-BM-17, SPIKE; PMID 12504098, 21988832, 16713569]; LMO2 [InnateDB, Lit-BM-17; PMID 21988832]; MAPK10 [InnateDB, Lit-BM-17; PMID 21988832]; NCF1 [DOMINO, IntAct, Lit-BM-17, SPIKE; PMID 12618429]; NCOA3 [HPRD, SPIKE; PMID 16456540]; NFKB2 [BioGRID, CancerCellMap, HINT, HPRD, InnateDB, Macrophage, NetPath, SPIKE, Wang; PMID 16009713, 16940413, 14743216, 8152812, 35271311, 8413211, 17962807, 12927781, 16108830, 17003035, 17292587, 17548614, 17855547, 25225662, 15145317, 15371334, 16970925, 17254973, 17303919, 9681829, 17145710]; NFKBIE [CancerCellMap, HINT, HPRD, InnateDB, IntAct, Lit-BM-17, Macrophage, NetPath, SPIKE, Wang; PMID 14743216, 9315679, 15722553, 35271311, 9135156, 21988832, 10497169, 15371334, 9405619, 9597130, 17145710]; NOTCH1 [HPRD, SPIKE; PMID 8642313, 16713569]; NPM1 [HINT, Lit-BM-17, SPIKE; PMID 19074833, 14743216, 21988832]; PARP1 [HINT, HPRD, InnateDB, SPIKE; PMID 11590148, 16204234, 16799643, 14743216, 17145710]; PDCD11 [HPRD, SPIKE; PMID 14624448, 17145710]; PIAS3 [BioGRID, HINT, HPRD, InnateDB, Lit-BM-17, NetPath, SPIKE, Wang; PMID 22649547, 15140884, 20547752, 16189514]; PML [BioGRID, HPRD, InnateDB, NetPath, SPIKE, Wang; PMID 12540841, 16713569]; POU2F1 [HPRD, SPIKE; PMID 12019209, 16189514]; PPARG [BioGRID, HINT, Lit-BM-17; PMID 23684777, 30398029, 14587029, 17312272, 23250430, 18556801]; PPARGC1A [InnateDB, Lit-BM-17; PMID 20211864, 17785586, 23174781]; REL [CancerCellMap, HINT, HPRD, InnateDB, IntAct, Lit-BM-17, Macrophage, NetPath, SPIKE, Wang; PMID 1740106, 8152812, 10498867, 11967310, 15818410, 33961781, 35271311, 8139561, 23195252, 14743216, 26186194, 10754326, 11587641, 15145317, 15371334, 16285893, 16513645, 17303919, 7410453354, 8413215, 17145710]; RELA [CancerCellMap, HINT, HPRD, Lit-BM-17, NetPath; PMID 10581242, 11801607, 10336463, 10498867, 19683540, 8246997, 9865693, 17962807, 8139561, 8428580, 9738011, 12456660, 14743216, 18280497, 25331947, 10391945, 11564889, 12540841, 12672800, 14600157, 14636585, 14685242, 14769797, 15140884, 15334063, 16325585, 17617622, 18215660, 8152812, 9950430]; RELB [CancerCellMap, HINT, HPRD, InnateDB, IntAct, KEGG, Lit-BM-17, Macrophage, NetPath, SPIKE, Wang; PMID 14743216, 12657634, 15722553, 16951372, 19122653, 22808155, 33961781, 35271311, 25241761, 21884980, 10754326, 17561400, 17145710]; REPS2 [HPRD, LMPID; PMID 15184881]; RNF25 [CancerCellMap, HPRD, Lit-BM-17, NetPath, SPIKE, Wang; PMID 12748188, 16189514]; RPL23 [Lit-BM-17, SPIKE; PMID 14743216, 21988832, 17145710]; RPS3 [HINT, HPRD, InnateDB, IntAct, SPIKE; PMID 18045535, 24457201, 26526615, 14743216, 17145710]; RXRA [BioGRID, HINT, HPRD, Lit-BM-17; PMID 10075655, 16608838, 25241761]
- Binding partners, no direction known: SETD6 [HINT, InnateDB, Lit-BM-17; PMID 21131967, 21515635]; SETD7 [BioGRID, HINT, IntAct; PMID 18650421, 19864627, 19262565, 21131967]; STAT6 [HPRD, NetPath, SPIKE, Wang; PMID 9584180]; TBP [BioGRID, HINT, HPRD, SPIKE; PMID 10839990, 7706261, 9584164, 16713569]; TRIP4 [HINT, HPRD, Lit-BM-17, SPIKE; PMID 12077347, 21988832, 16189514]; UBC [HINT, IntAct, SPIKE; PMID 17183367, 17468759, 19262565, 19322197, 19339690, 14743216]; UNC5CL [CancerCellMap, HPRD, NetPath; PMID 14769797]; USF2 [SPIKE; PMID 20936779]; UXT [IntAct, Lit-BM-17; PMID 17620405]; YWHAH [InnateDB, LMPID; PMID 16931600]; ZBTB7A [BioGRID, Lit-BM-17; PMID 29813070, 15917220]

Intercellular roles and location: intracellular
SIGNOR pathways: Acute Myeloid Leukemia
NetPath pathways: Advanced glycation end-products (AGE/RAGE); B cell receptor (BCR); Brain-derived neurotrophic factor (BDNF); Corticotropin-releasing hormone (CRH); Epidermal growth factor receptor (EGFR); Fibroblast growth factor-1 (FGF1); Follicle-stimulating hormone (FSH); Gastrin; Ghrelin; Inhibitor of differentiation (ID); Interleukin-1 (IL-1); Interleukin-11 (IL-11); Interleukin-2 (IL-2); Interleukin-4 (IL-4); Kit Receptor; Leptin; Notch; Oncostatin-M (OSM); Prolactin; Receptor activator of nuclear factor kappa-B ligand (RANKL); T Cell Receptor (TCR); TNF-related weak inducer of apoptosis (TWEAK); Thymic stromal lymphopoietin (TSLP); Thyroid-stimulating hormone (TSH); Tumor necrosis factor (TNF) alpha